Dual specificity protein phosphatase 7 (gene DUSP7, UniProt Q16829, HMDBP08914, locus 3p21); also called Dual specificity protein phosphatase PYST2

Organism: Homo sapiens
Type: enzyme
EC: 3.1.3.16, 3.1.3.48
Location: Cytoplasm
General function: Involved in phosphatase activity
Specific function: Regulates the activity of the MAP kinase family in response to changes in the cellular environment. PYST2-S may act as a negative regulator of PYST2-L although it is unclear whether this is by competing for transcription, translation or activation factors.
Domains: Rhodanese (PF00581), DSPc (PF00782)

Reactions
Protein tyrosine phosphate + Water = protein tyrosine + Phosphate (experimental data)
A phosphoprotein + Water = a protein + Phosphate (experimental data)

Pathways
MAPK signaling pathway (map04010)

Associated metabolites
Phosphate; Calcium; Water

Gene Ontology
Biological process: toll-like receptor 1 signaling pathway; nerve growth factor receptor signaling pathway; peptidyl-tyrosine dephosphorylation; MyD88-dependent toll-like receptor signaling pathway; stress-activated MAPK cascade; Toll signaling pathway; toll-like receptor 2 signaling pathway; toll-like receptor 3 signaling pathway; toll-like receptor 4 signaling pathway; TRIF-dependent toll-like receptor signaling pathway; innate immune response
Cellular component: nucleoplasm; cytosol
Function: catalytic activity; hydrolase activity; phosphoric ester hydrolase activity; phosphatase activity; phosphoprotein phosphatase activity; protein tyrosine phosphatase activity; protein tyrosine/serine/threonine phosphatase activity; map kinase tyrosine/serine/threonine phosphatase activity; hydrolase activity, acting on ester bonds
Molecular function: MAP kinase tyrosine/serine/threonine phosphatase activity; protein tyrosine phosphatase activity
Process: protein amino acid dephosphorylation; dephosphorylation; phosphate metabolic process; phosphorus metabolic process; cellular metabolic process; metabolic process

References
PMID 15489334, PMID 18220336, PMID 8670865, PMID 14603440, PMID 14576828